# acrylonitrile aminohydrolase
KEGG reaction R05358

Equation
Acrylonitrile + 2 H2O <=> Acrylic acid + Ammonia

Compounds
* H2O (C00001, H2O)
* Ammonia (C00014, NH3)
* Acrylic acid (C00511, C3H4O2)
* Acrylonitrile (C01998, C3H3N)

Substrate-product pairs
* Acrylic acid / Acrylonitrile (RC01336)

Pathways
* Styrene degradation (map00643)
* Microbial metabolism in diverse environments (map01120)

Enzymes
* aliphatic nitrilase (EC 3.5.5.7)

Orthologs
* aliphatic nitrilase (K01502)
